Organism: Homo sapiens
Category: Metabolite Pathway / Metabolic

Proteins
Solute carrier organic anion transporter family member 1B1 (SLCO1B1, Q9Y6L6)

Compounds and other labels in the diagram
Liver

Summary
1,2-Benzodiazepine is a drug that is not metabolized by the human body as determined by current research and biotransformer analysis. 1,2-Benzodiazepine passes through the liver and is then excreted from the body mainly through the kidney.

References
PMID 29126136, PMID 10358072, PMID 10601278, PMID 10644574

Pathway: 1,2-Benzodiazepine Drug Metabolism (SMP0130706, PW132374)